# FMN regulon

Organism: Streptococcus gallolyticus UCN34
Source: RegPrecise 3
Regulator type: RNA regulatory element
Size: 5 genes in 2 operons
Method: comparative genomics reconstruction; positions are relative to the first gene's start codon

Regulated operons:
Operon ribU
  Element: ACTTAGTTAGTTTAG... at -194 (score 47.7)
  ribU (GALLO_1792): Substrate-specific component RibU of riboflavin ECF transporter
Operon ribD-ribE-ribBA-ribH
  Element: TATGTCTGCGAGGTG... at -365 (score 52.2)
  ribD (GALLO_0692): Diaminohydroxyphosphoribosylaminopyrimidine deaminase (EC 3.5.4.26) / 5-amino-6-(5-phosphoribosylamino)uracil reductase (EC 1.1.1.193)
  ribE (GALLO_0693): Riboflavin synthase alpha chain (EC 2.5.1.9)
  ribBA (GALLO_0694): 3,4-dihydroxy-2-butanone 4-phosphate synthase / GTP cyclohydrolase II (EC 3.5.4.25)
  ribH (GALLO_0695): 6,7-dimethyl-8-ribityllumazine synthase (EC 2.5.1.9)

Biological process: Riboflavin biosynthesis
Effector: Flavin mononucleotide
Regulator family: RF00050
Regulog: FMN - Streptococcaceae
